Pseudomonas phage RNA-directed RNA polymerase
KEGG ortholog K26638
Symbol: RdRp
